# LexA regulon

Organism: Burkholderia phymatum STM815
Source: RegPrecise 3
Regulator type: Transcription factor
Regulation mode: repressor
Size: 12 genes in 7 operons
Method: comparative genomics reconstruction; positions are relative to the first gene's start codon

Regulated operons:
- PF04055. Site: CACTGTATATTTGTACAGTA at -25 (score 6.3). Genes: PF04055 (Bphy_0767): DNA repair photolyase.
- PF10616-PF00589. Site: TACTGTATGTTTGTACAGTA at -44 (score 6.2). Genes: PF10616 (Bphy_4157): Protein of unknown function DUF2471; PF00589 (Bphy_4156): Predicted integrase/recombinase.
- uvrA. Site: AACTGTATAAACATACAGTA at -73 (score 6.3). Genes: uvrA (Bphy_1549): Excinuclease ABC subunit A.
- lexA. Sites: TACTGTATAAAAATACAGGC at -45 (score 5.7); ACCTGTCTATCCATACAGTG at -25 (score 5.4). Genes: lexA (Bphy_1630): SOS-response repressor and protease LexA (EC 3.4.21.88).
- recA-recX. Site: TACTGTTTTTTTATACAGTG at -121 (score 6). Genes: recA (Bphy_0440): Recombinase A; recX (Bphy_0441): Regulatory protein RecX.
- imuA-imuB-dnaE2. Site: TACTGTATAAATATACAGTT at -34 (score 6.4). Genes: imuA (Bphy_1972): Predicted RecA/RadA recombinase; imuB (Bphy_1971): DNA polymerase-like protein PA0670; dnaE2 (Bphy_1970): DNA polymerase III alpha subunit (EC 2.7.7.7).
- PF08774-PF06733. Site: GGCTGTATAAATATACAGTT at -37 (score 5.6). Genes: PF08774 (Bphy_5308): Hypothetical protein, restriction endonuclease-like VRR-NUC domain; PF06733 (Bphy_5309): DinG family ATP-dependent helicase CPE1197.

Biological process: SOS response
Effector: DNA damage
Regulator family: LexA
Regulator locus tag: Bphy_1630
Regulog: LexA - Burkholderia
